A compound

[Properties]
  Formula: C7H13N5O2R2

[Reactions]
  L-Arginyl-tRNA(Arg) <=> this compound (R00167)
  NAD+ + this compound <=> Nicotinamide + Protein-omega-N-(ADP-D-ribosyl)-L-arginine (R00555, EC 2.4.2.31)
  this compound + H2O <=> Protein L-citrulline + Ammonia (R02621, EC 3.5.3.15)
  Protein-omega-N-(ADP-D-ribosyl)-L-arginine + H2O <=> ADP-ribose + this compound (R07626, EC 3.2.2.19)
  ATP + this compound <=> ADP + Protein N(omega)-phospho-L-arginine (R11090, EC 2.7.14.1)
  Protein N(omega)-phospho-L-arginine + H2O <=> this compound + Orthophosphate (R11095, EC 3.9.1.2)
  S-Adenosyl-L-methionine + this compound <=> S-Adenosyl-L-homocysteine + Protein N(omega)-methyl-L-arginine (R11216, EC 2.1.1.319, 2.1.1.320)
  2 S-Adenosyl-L-methionine + this compound <=> 2 S-Adenosyl-L-homocysteine + Protein N(omega),N(omega)-dimethyl-L-arginine (R11219, EC 2.1.1.319)
  2 S-Adenosyl-L-methionine + this compound <=> 2 S-Adenosyl-L-homocysteine + Protein N(omega),N(omega)'-dimethyl-L-arginine (R11220, EC 2.1.1.320)
  S-Adenosyl-L-methionine + this compound <=> S-Adenosyl-L-homocysteine + Protein N5-methyl-L-arginine (R11221, EC 2.1.1.322)
  Protein Nomega-(1-hydroxy-2-oxopropyl)-L-arginine + H2O <=> this compound + Lactate (R11562, EC 3.5.1.124)
  this compound + 2-Oxoglutarate + Oxygen <=> [Protein]-(3R)-3-hydroxy-L-arginine + Succinate + CO2 (R12645, EC 1.14.11.73)
  2 S-Adenosyl-L-methionine + this compound + Reduced acceptor <=> S-Adenosyl-L-homocysteine + L-Methionine + 5'-Deoxyadenosine + Protein-(5S)-C-methyl-L-arginine + Acceptor (R12788, EC 2.1.1.379)

The compound described above: Protein-L-arginine
KEGG compound C00613
Also called: Peptide L-arginine

[Comment]
  Generic compound in reaction hierarchy

[Cross-references]
  PubChem: 3887
  ChEBI: 28224
